Organism: Petrotoga mobilis (strain DSM 10674 / SJ95)

Sub-pathway: orotate from (S)-dihydroorotate (NAD(+) route)
Step 1 of 1: Dihydroorotate dehydrogenase B (NAD(+)), catalytic subunit, gene pyrD (Pmob_0657), UniProt A9BJH4, EC 1.3.1.14
  (S)-dihydroorotate + NAD(+) = orotate + NADH + H(+) [RHEA:13513]
  Cofactors: FMN
  Location: Cytoplasm

Sub-pathway: UMP from orotate
Step 2 of 2: Orotidine 5'-phosphate decarboxylase, gene pyrF (Pmob_0659), UniProt A9BJH6, EC 4.1.1.23
  orotidine 5'-phosphate + H(+) = UMP + CO2 [RHEA:11596]
  Evidence for the pathway: by sequence model

Pathway: UMP biosynthesis via de novo pathway (pyrimidine metabolism) in Petrotoga mobilis (strain DSM 10674 / SJ95).
